A compound

## Properties
  Formula: C15H20O4
  Exact mass: 264.1362
  Mol weight: 264.32

## Reactions
  Xanthoxic acid <=> this compound (R06956)
  Abscisic aldehyde + H2O + Oxygen <=> this compound + Hydrogen peroxide (R06957, EC 1.2.3.14)
  Abscisic alcohol <=> this compound (R06959)
  this compound + [Reduced NADPH---hemoprotein reductase] + Oxygen <=> 8'-Hydroxyabscisate + [Oxidized NADPH---hemoprotein reductase] + H2O (R07202, EC 1.14.14.137)
  this compound + UDP-glucose <=> Abscisic acid glucose ester + UDP (R07575, EC 2.4.1.263)
  Abscisic acid glucose ester + H2O <=> D-Glucose + this compound (R09723, EC 3.2.1.175)

## Pathways
  Carotenoid biosynthesis (map00906)
  Biosynthesis of plant secondary metabolites (map01060)
  Biosynthesis of terpenoids and steroids (map01062)
  Biosynthesis of plant hormones (map01070)
  Metabolic pathways (map01100)
  Biosynthesis of secondary metabolites (map01110)
  Plant hormone signal transduction (map04075)

## Modules
  Abscisic acid biosynthesis, plants, 9'-cis-neoxanthin/9-cis-violaxanthin => this compound (M00372)

## Classification
  Lipids > PR  Prenol lipids > PR01 Isoprenoids > PR0103 C15 isoprenoids (sesquiterpenes) > PR010305 Cyclofarnesane sesquiterpenoids
  Phytochemical compounds > Terpenoids > Carotenoids and apocarotenoids > Apocarotenoids
  Secondary metabolites in pathway maps [br08011.html] > Biosynthetic pathways and modules of secondary metabolites

Name of this compound: Abscisate
KEGG compound C06082
Also called: Abscisic acid; (+)-Abscisic acid; ABA

## Cross-references
  CAS: 21293-29-8
  PubChem: 8348
  ChEBI: 2365 37569
  KNApSAcK: C00000134
  PDB-CCD: A8S[PDBj]
  J-GLOBAL: J9.144H
